Organism: Hahella chejuensis (strain KCTC 2396)

Member: Thymidylate synthase, gene thyA (HCH_05857), UniProt Q2SA17, EC 2.1.1.45
  dUMP + (6R)-5,10-methylene-5,6,7,8-tetrahydrofolate = 7,8-dihydrofolate + dTMP [RHEA:12104]
  Location: Cytoplasm
  Evidence for the pathway: by sequence model

Pathway: dTTP biosynthesis (pyrimidine metabolism) in Hahella chejuensis (strain KCTC 2396).
